One subsystem of Published model iRS1563, a genome-scale metabolic model of Zea mays: 33 reactions and 38 genes.
The model file names no subsystems; reactions are grouped by the subsystem or pathway that their identifiers have in BiGG, VMH, KEGG or MetaCyc, so a group may be only a fragment of its pathway.

1. Glycine:ferricytochrome-c oxidoreductase (deaminating)
   NH3 + Glyoxylate + 2 H+ + Ferrocytochrome c -> H2O + Glycine + Ferricytochrome c  (cytoplasm)
   Genes: LOC103647610

2. S-Adenosyl-L-methionine:glycine N-methyltransferase
   S-Adenosyl-L-methionine + Glycine <-> S-Adenosyl-L-homocysteine + Sarcosine  (cytoplasm)
   Genes: LOC100273486

3. sarcosine:oxygen oxidoreductase (demethylating)
   H2O + Oxygen + Sarcosine -> H2O2 + Glycine + Formaldehyde  (cytoplasm)

4. Acetyl-CoA:glycine C-acetyltransferase
   Acetyl-CoA + Glycine <-> CoA + L-2-Amino-3-oxobutanoic acid  (cytoplasm)
   Genes: LOC100280338 or LOC103651634 or LOC103627780 or LOC103627780 or LOC100282615 or GRMZM2G068378 or LOC100282635 or LOC103627780 or LOC100280338 or LOC103627780 or LOC103627780 or LOC103627568 or LOC100382408 or LOC100382408 or LOC100192061 or LOC100384825 or LOC100192477 or LOC100193858 or LOC100278369

5. succinyl-CoA:glycine C-succinyltransferase (decarboxylating)
   Glycine + H+ + Succinyl-CoA <-> CoA + CO2 + 5-Aminolevulinate  (cytoplasm)
   Genes: LOC100280338 or LOC103651634 or LOC103627780 or LOC103627780 or LOC100282615 or GRMZM2G068378 or LOC100282635 or LOC103627780 or LOC100280338 or LOC103627780 or LOC103627780 or LOC103627568 or LOC100382408 or LOC100382408 or LOC100192061 or LOC100384825 or LOC100192477 or LOC100193858 or LOC100278369

6. 5,10-Methylenetetrahydrofolate:glycine hydroxymethyltransferase
   H2O + Glycine + 5,10-Methylenetetrahydrofolate <-> L-Serine + Tetrahydrofolate  (cytoplasm)

7. L-serine ammonia-lyase
   L-Serine <-> NH3 + Pyruvate  (cytoplasm)
   Genes: LOC778432

8. L-Serine:pyruvate aminotransferase
   Pyruvate + L-Serine <-> L-Alanine + Hydroxypyruvate  (cytoplasm)
   Genes: LOC103626932

9. L-serine hydro-lyase [adding 1-C-(indol-3-yl)glycerol 3-phosphate; L-tryptophan and glyceraldehyde-3-phosphate-forming]
   L-Serine + Indoleglycerol phosphate <-> H2O + L-Tryptophan + D-Glyceraldehyde 3-phosphate  (cytoplasm)

10. S-aminomethyldihydrolipoylprotein:(6S)-tetrahydrofolate aminomethyltransferase (ammonia-forming)
   Tetrahydrofolate + S-Aminomethyldihydrolipoylprotein <-> NH3 + 5,10-Methylenetetrahydrofolate + Dihydrolipoylprotein  (cytoplasm)
   Genes: CCOAOMT2 and CCOAOMT2

11. dihydrolipoylprotein:NAD+ oxidoreductase
   NAD+ + Dihydrolipoylprotein -> NADH + H+ + Lipoylprotein  (cytoplasm)
   Genes: GRMZM2G052989 and LOC100284080

12. L-Allothreonine acetaldehyde-lyase
   L-Allothreonine <-> Glycine + Acetaldehyde  (cytoplasm)
   Genes: GRMZM2G062056

13. ATP:L-aspartate 4-phosphotransferase
   ATP + L-Aspartate <-> ADP + H+ + 4-Phospho-L-aspartate  (cytoplasm)
   Genes: LOC100383335

14. L-Aspartate-4-semialdehyde:NADP+ oxidoreductase (phosphorylating)
   NADP+ + Orthophosphate + L-Aspartate 4-semialdehyde <-> NADPH + H+ + 4-Phospho-L-aspartate  (cytoplasm)
   Genes: LOC100283131

15. O-phospho-L-serine phosphohydrolase
   H2O + H+ + O-Phospho-L-serine -> Orthophosphate + L-Serine  (cytoplasm)

16. 5,10-Methylenetetrahydrofolate:glycine hydroxymethyltransferase
   H2O + Glycine + 5,10-Methylenetetrahydrofolate <-> L-Serine + Tetrahydrofolate  (mitochondrion)

17. L-serine hydro-lyase (adding homocysteine; L-cystathionine-forming)
   H2O + L-Cystathionine -> L-Serine + L-Homocysteine  (cytoplasm)
   Genes: LOC100280338 or LOC103651634 or LOC103627780 or LOC103627780 or LOC100282615 or GRMZM2G068378 or LOC100282635 or LOC103627780 or LOC100280338 or LOC103627780 or LOC103627780 or LOC103627568 or LOC100382408 or LOC100382408 or LOC100192061 or LOC100384825 or LOC100192477 or LOC100193858 or LOC100278369

18. D-Glycerate:NAD+ 2-oxidoreductase
   NADH + H+ + Hydroxypyruvate -> NAD+ + D-Glycerate  (plastid)
   Genes: LOC100273383

19. ATP:(R)-glycerate 3-phosphotransferase
   ATP + D-Glycerate -> ADP + 2 H+ + 3-Phospho-D-glycerate  (plastid)
   Genes: LOC100285661 or LOC100285661 or LOC100382424 or LOC100282107 or LOC100382424 or LOC103652794

20. 3-Phospho-D-glycerate:NAD+ 2-oxidoreductase
   NAD+ + 3-Phospho-D-glycerate <-> NADH + H+ + 3-Phosphonooxypyruvate  (cytoplasm)
   Genes: LOC100285632

21. ATP:L-homoserine O-phosphotransferase
   ATP + L-Homoserine -> ADP + 2 H+ + O-Phospho-L-homoserine  (cytoplasm)
   Genes: LOC100286018

22. O-phospho-L-homoserine phosphate-lyase (adding water;L-threonine-forming)
   H2O + O-Phospho-L-homoserine -> Orthophosphate + L-Threonine  (cytoplasm)

23. L-Homoserine:NAD+ oxidoreductase
   NAD+ + L-Homoserine <-> NADH + H+ + L-Aspartate 4-semialdehyde  (cytoplasm)
   Genes: LOC100286018

24. aminoacetone:oxygen oxidoreductase(deaminating)
   H2O + Oxygen + Aminoacetone -> NH3 + H2O2 + Methylglyoxal  (cytoplasm)
   Genes: LOC100283443

25. L-serine hydro-lyase [adding 1-C-(indol-3-yl)glycerol 3-phosphate; L-tryptophan and glyceraldehyde-3-phosphate-forming]
   L-Serine + Indoleglycerol phosphate <-> H2O + L-Tryptophan + D-Glyceraldehyde 3-phosphate  (plastid)
   Genes: LOC103630432

26. glycine:lipoylprotein oxidoreductase (decarboxylating and acceptor-aminomethylating)
   Glycine + Lipoylprotein -> CO2 + S-Aminomethyldihydrolipoylprotein  (mitochondrion)
   Genes: GRMZM2G062056

27. 3-Phosphoserine:2-oxoglutarate aminotransferase
   2-Oxoglutarate + H+ + O-Phospho-L-serine -> L-Glutamate + 3-Phosphonooxypyruvate  (cytoplasm)
   Genes: LOC100285945 and LOC100285945

28. choline,reduced-ferredoxin:oxygen oxidoreductase
   Oxygen + Choline + Reduced ferredoxin -> H2O + Oxidized ferredoxin + Betaine aldehyde  (cytoplasm)
   Genes: LOC100273985

29. p-cumic alcohol:NAD+ oxidoreductase
   H2O + NAD+ + Betaine aldehyde -> NADH + 2 H+ + Betaine  (cytoplasm)
   Genes: LOC100282573 or LOC100282573

30. p-Cumic alcohol:NADP+ oxidoreductase
   H2O + NADP+ + Betaine aldehyde -> NADPH + 2 H+ + Betaine  (cytoplasm)

31. rxn12191
   NADP+ + Choline -> NADPH + H+ + Betaine aldehyde  (cytoplasm)
   Genes: LOC100285552

32. Glycine:2-oxoglutarate aminotransferase
   2-Oxoglutarate + Glycine <-> L-Glutamate + Glyoxylate  (peroxisome)
   Genes: GRMZM2G454952

33. L-Serine:glyoxylate aminotransferase
   Glyoxylate + L-Serine -> Glycine + Hydroxypyruvate  (peroxisome)
   Genes: LOC100279194

Genes: LOC778432, LOC103647610, LOC100273486, LOC100280338, LOC103651634, LOC103627780, LOC100282615, GRMZM2G068378, LOC100282635, LOC103627568, LOC100382408, LOC100192061, LOC100384825, LOC100192477, LOC100193858, LOC100278369, GRMZM2G454952, LOC100383335, LOC103626932, LOC100279194, LOC100273383, LOC100285632, LOC100285661, LOC100382424, LOC100282107, LOC103652794, LOC100286018, LOC100283131, LOC100283443, LOC100282573, LOC103630432, GRMZM2G062056, GRMZM2G052989, LOC100284080, CCOAOMT2, LOC100285945, LOC100273985, LOC100285552

Subsystem: Glycine, serine and threonine metabolism